EC 1.14.13.B32: coniferylaldehyde 5-hydroxylase (BRENDA)
Reaction: coniferaldehyde + NADPH + H+ + O2 = 5-hydroxyconiferaldehyde + NADP+ + H2O
Class: Oxidoreductases > Acting on paired donors, with incorporation or reduction of molecular oxygen > With NADH or NADPH as one donor, and incorporation of one atom of oxygen into the other donor
Synonyms: CYP84A1, F5H, ferulate 5-hydroxylase